cis-dodec-3-enoyl-CoA(4-) (Homo sapiens): relations recorded in Recon X
The pairs below are inferred automatically from reactions and complexes. Any citations are for those, not for the pair itself.

cis-dodec-3-enoyl-CoA(4-) is produced from coenzyme A(4-) [PMID 10709653, 11296696, 11330072, 16766224]; trans-dodec-2-enoyl-CoA(4-) [PMID 15351645].
cis-dodec-3-enoyl-CoA(4-) is used to produce coenzyme A(4-); trans-dodec-2-enoyl-CoA(4-) [PMID 2303409, 10419495, 15351645].
cis-dodec-3-enoyl-CoA(4-) reacts with acetyl-CoA(4-).